yycC to yycB operon
Bacillus subtilis 168, SubtiWiki

Genes in order:
1. yycC (BSU_40470): unknown
2. yycB (BSU_40480): unknown

Repressed by: tnrA
